Equation: L-arginine + H2O = urea + L-ornithine
Left side:
- L-arginine [L-argininium(1+)]: CHEBI:32682; formula C6H15N4O2, charge 1; SMILES NC(=[NH2+])NCCC[C@H]([NH3+])C(=O)[O-]
- H2O [water]: CHEBI:15377; formula H2O, charge 0; SMILES O
Right side:
- urea: CHEBI:16199; formula CH4N2O, charge 0; SMILES NC(N)=O
- L-ornithine [L-ornithinium(1+)]: CHEBI:46911; formula C5H13N2O2, charge 1; SMILES [NH3+]CCC[C@H]([NH3+])C(=O)[O-]
Reaction SMILES (left to right): NC(=[NH2+])NCCC[C@H]([NH3+])C(=O)[O-].[H]O[H]>>NC(N)=O.[NH3+]CCC[C@H]([NH3+])C(=O)[O-]
Status: approved, chemically balanced.

Enzymes curated in Swiss-Prot (55 proteins, 42 organisms):
- Arabidopsis thaliana (Mouse-ear cress): ARGAH1 (P46637; curator inference; PMID:32754173); ARGAH2 (Q9ZPF5; experimental; PMID:35752016)
- Bacillus caldovelox: rocF (P53608; experimental; PMID:25447142)
- Bacillus subtilis (strain 168): rocF (P39138; experimental; PMID:7540694)
- Entamoeba histolytica (strain ATCC 30459 / HM-1:IMSS / ABRM): ARG (C4LSS0; experimental; PMID:15053781, PMID:29691540, PMID:31199070)
- Glaciozyma antarctica (strain PI12) (Antarctic psychrophilic yeast) (Leucosporidium antarcticum): (A0A2R2JFW7; physiological direction left-to-right; experimental; PMID:38300354)
- Homo sapiens (Human): ARG1 (P05089; experimental; PMID:16141327, PMID:17562323, PMID:21728378); ARG2 (P78540; experimental; PMID:12859189); AGMAT (Q9BSE5; physiological direction left-to-right; experimental; PMID:36543883)
- Kluyveromyces lactis (strain ATCC 8585 / CBS 2359 / DSM 70799 / NBRC 1267 / NRRL Y-1140 / WM37) (Yeast) (Candida sphaerica): CAR1 (Q6CLS8; experimental; PMID:24912400)
- Oryza sativa subsp. indica (Rice): B0616E02-H0507E05.7 (B8AU84; experimental; PMID:20631318)
- Plasmodium falciparum (isolate 3D7): ARG (Q8I384; experimental; PMID:15843155, PMID:19456858, PMID:20527960, PMID:21728378)
- Rattus norvegicus (Rat): Arg2 (O08701; by similarity); Arg1 (P07824; experimental; PMID:12820884, PMID:15248756, PMID:16266687); Agmat (Q0D2L3; physiological direction left-to-right; by similarity)
- Schistosoma mansoni (Blood fluke): (Q6WVP6; experimental; PMID:18723022, PMID:25007099)
- Aedes aegypti (Yellowfever mosquito) (Culex aegypti): Arg (Q17HI3; by sequence model)
- Agrobacterium fabrum (strain C58 / ATCC 33970) (Agrobacterium tumefaciens (strain C58)): arcA (P14012; by similarity)
- Aquarana catesbeiana (American bullfrog) (Rana catesbeiana): (P49900; by similarity)
- Aspergillus nidulans (strain FGSC A4 / ATCC 38163 / CBS 112.46 / NRRL 194 / M139) (Emericella nidulans): agaA (Q12611; by similarity)
- Bos taurus (Bovine): ARG1 (Q2KJ64; by similarity); ARG2 (Q58DL1; by similarity)
- Brevibacillus brevis (Bacillus brevis): rocF (Q7M0Z3; by similarity)
- Brucella abortus biovar 1 (strain 9-941): arcB (P0A2Y1; by similarity)
- Brucella melitensis biotype 1 (strain ATCC 23456 / CCUG 17765 / NCTC 10094 / 16M): arcB (P0A2X9; by similarity)
- Brucella suis biovar 1 (strain 1330): arcB (P0A2Y0; by similarity)
- Coccidioides immitis (strain RS) (Valley fever fungus): ARG (Q1E180; by similarity)
- Coccidioides posadasii (strain C735) (Valley fever fungus): ARG (P40906; by similarity)
- Drosophila melanogaster (Fruit fly): Arg (O76895; by sequence model)
- Eremothecium gossypii (strain ATCC 10895 / CBS 109.51 / FGSC 9923 / NRRL Y-1056) (Yeast) (Ashbya gossypii): CAR1 (Q74ZW4; by similarity)
- Glycine max (Soybean) (Glycine hispida): AG1 (O49046; by similarity)
- Medicago truncatula (Barrel medic) (Medicago tribuloides): ARGAH (G7JFU5; curator inference; PMID:32754173)
- Mus musculus (Mouse): Agmat (A2AS89; physiological direction left-to-right; by similarity); Arg2 (O08691; by similarity); Arg1 (Q61176; by similarity)
- Neurospora crassa (strain ATCC 24698 / 74-OR23-1A / CBS 708.71 / DSM 1257 / FGSC 987): aga-1 (P33280; by similarity)
- Oryctolagus cuniculus (Rabbit): ARG2 (Q4VK78; by similarity); ARG1 (Q95KM0; by similarity)
- Oryza sativa subsp. japonica (Rice): ARG1 (Q7X7N2; by similarity)
- Penicillium shearii (Eupenicillium shearii): kpbG (P9WED6; curator inference; PMID:41668438)
- Plasmodium berghei (strain Anka): ARG (A0A509AF89; by similarity)
- Saccharomyces cerevisiae (strain ATCC 204508 / S288c) (Baker's yeast): CAR1 (P00812; by similarity)
- Schizosaccharomyces pombe (strain 972 / ATCC 24843) (Fission yeast): car1 (P37818; by similarity); aru1 (Q10066; by similarity)
- Staphylococcus aureus (strain COL): arg (P60086; by similarity)
- Staphylococcus aureus (strain MRSA252): arg (Q6GER3; by similarity)
- Staphylococcus aureus (strain MSSA476): arg (Q6G7E9; by similarity)
- Staphylococcus aureus (strain MW2): arg (Q8NVE3; by similarity)
- Staphylococcus aureus (strain Mu50 / ATCC 700699): arg (P60087; by similarity)
- Staphylococcus aureus (strain N315): arg (P60088; by similarity)
- Sus scrofa (Pig): ARG1 (Q95JC8; by similarity)
- Xenopus laevis (African clawed frog): arg1 (P30759; by similarity); arg2-a (Q91553; by similarity); arg2-b (Q91554; by similarity); arg2-c (Q91555; by similarity)

Literature: PMID:15465781, PMID:8849731, PMID:15766238, PMID:10693141, PMID:38300354

Enzyme classification: EC 3.5.3.1, arginase
Gene Ontology function: GO:0004053 arginase activity
Cross-references: Reactome R-HSA-452036.5; Reactome R-HSA-70569.5; MetaCyc ARGINASE-RXN; KEGG R00551
Rhea entry RHEA:20569.
